Organism: Homo sapiens
Category: Metabolite Pathway / Drug Action

## Description
Terfenadine is an antihistamine for the treatment of allergy symptoms. H1-antihistamines interfere with the agonist action of histamine at the H1 receptor and are administered to attenuate inflammatory process in order to treat conditions such as allergic rhinitis, allergic conjunctivitis, and urticaria. H1-antihistamines act on H1 receptors in T-cells to inhibit the immune response, in blood vessels to constrict dilated blood vessels, and in smooth muscles of lungs and intestines to relax those muscles. Allergies causes blood vessel dilation which causes swelling (edema) and fluid leakage. Terfenadine inhibits the H1 histamine receptor on blood vessel endothelial cells. This normally activates the Gq signalling cascade which activates phospholipase C which catalyzes the production of Inositol 1,4,5-trisphosphate (IP3) and Diacylglycerol (DAG). Because of the inhibition, IP3 doesn't activate the release of calcium from the sarcoplasmic reticulum, and DAG doesn't activate the release of calcium into the cytosol of the endothelial cell. This causes a low concentration of calcium in the cytosol, and it, therefore, cannot bind to calmodulin. Calcium bound calmodulin is required for the activation of the calmodulin-binding domain of nitric oxide synthase. The inhibition of nitric oxide synthesis prevents the activation of myosin light chain phosphatase. This causes an accumulation of myosin light chain-phosphate which causes the muscle to contract and the blood vessel to constrict, decreasing the swelling and fluid leakage from the blood vessels caused by allergens.

## Proteins
Protein kinase C alpha type (PRKCA, P17252); Histamine H1 receptor (HRH1, P35367); Nitric oxide synthase, endothelial (NOS3, P29474); Voltage-dependent P/Q-type calcium channel subunit alpha-1A (CACNA1A, O00555); Voltage-dependent L-type calcium channel subunit beta-1 (CACNB1, Q02641); Voltage-dependent calcium channel subunit alpha-2/delta-2 (CACNA2D2, Q9NY47); Inositol 1,4,5-trisphosphate receptor type 1 (ITPR1, Q14643); Myosin light chain 3 (MYL3, P08590); Calmodulin-1 (CALM1, P0DP23); Myosin light chain kinase, smooth muscle (MYLK, Q15746); Phospholipase; Calmodulin

## Genes in the diagram
GNAQ, PLCB1, PPP1CB

## Compounds and other labels in the diagram
Activation; Calcium; Citrulline; diacylglycerol; FAD; Flavin Mononucleotide; Histamine; Hydrogen Ion; Inhibition; Inositol 1,4,5-trisphosphate; L-Arginine; Magnesium; Manganese; NADP; NADPH; Nitric oxide; Oxygen; Phosphatidylinositol 4,5-bisphosphate; Protein; Terfenadine; Tetrahydrobiopterin; Water

## References
PMID 22035879, PMID 7913608, PMID 2174351, PMID 11752352, PMID 2890562, PMID 6701456, PMID 6387510, PMID 1678430, PMID 6449094, PMID 29126136, PMID 6385987, PMID 7925473, PMID 12508121, PMID 3417683, PMID 3357795, PMID 2789520, PMID 11118617

Pathway: Terfenadine H1-Antihistamine Blood Vessel Constriction Action Pathway (SMP0175033, PW176720)